Text mining of the figure suggests these Homo sapiens genes: SBDS, C2, AR, BCL2, MMP2, MDC1, RCN1, SATB1, RP2, NANOG, SNCG, PRKAR2A, PXN, ITGA6, PRKAR2B, EGFR, TP73, FXR1, IGF2, HTATIP2, EXOSC2, EXOSC10, PLAUR, MTR, STAT3, DGAT1, NDUFB8

Caption: Ingenuity Pathway Analysis of proteins induced by DNP.A, overview of 15 specific functional networks, each of which contains 11 or more “focus” proteins (proteins that were significantly up- or down-regulated). Each box contains an arbitrary network number. B, cancer, renal and urological disease, and cell death. C, cancer, reproductive system disease, and cell death. D, cellular movement, lipid metabolism, and molecular transport. E, protein synthesis, cell death, and cellular growth and proliferation. Red, up-regulated proteins; Green, significantly down-regulated proteins; White, proteins known to be in the network but were not identified in our study. The color depth indicates the magnitude of the change in the protein expression level. Lines connecting the molecules indicate molecular relationships. Dashed lines indicate indirect interactions, and solid lines indicate direct interactions. The arrow styles indicate specific molecular relationships and directionality of the interaction. Abbreviations are shown in Additional file : Table S2.
Paper: Proteomic analysis on N, N′-dinitrosopiperazine-mediated metastasis of nasopharyngeal carcinoma 6-10B cells. Yuejin Li, et al. BMC Biochem. 2012;13:25-25. PMC3570300, F5
Pathway figure: Ingenuity Pathway Analysis of proteins induced by DNP.A, overview of 15 specific functional networks, each of which contains 11 or more “focus” proteins (proteins that were significantly up- or down-regulated)
